Steroid degradation (KEGG pathway)

16 reactions in ModelSEED biochemistry, ordered through shared intermediates.

1. O2 + Cholesterol => H2O2 + Cholestenone
  Cholesterol:oxygen oxidoreductase, rxn01064; EC 1.1.3.6
2. NADH + O2 + H+ + Cholestenone => H2O + NAD + 26-Hydroxycholest-4-en-3-one
  cholest-4-en-3-one,NADH:oxygen oxidoreductase (26-hydroxylating), rxn16700; EC 1.14.13.141
3. 26-Hydroxycholest-4-en-3-one => Androstenedione
  R09919, rxn16757
4. Androstenedione + A <=> AH2 + Androsta-1,4-diene-3,17-dione
  androstenedione:acceptor Delta1-oxidoreductase, rxn16722; EC 1.3.99.4
5. NADH + O2 + H+ + Androsta-1,4-diene-3,17-dione => H2O + NAD + 9alpha-Hydroxyandrosta-1,4-diene-3,17-dione
  androsta-1,4-diene-3,17-dione,NADH:oxygen oxidoreductase (9alpha-hydroxylating), rxn16701; EC 1.14.13.142
6. 9alpha-Hydroxyandrosta-1,4-diene-3,17-dione <=> 3-Hydroxy-9,10-secoandrosta-1,3,5(10)-triene-9,17-dione
  R09885, rxn16723
7. O2 + FMNH2 + 3-Hydroxy-9,10-secoandrosta-1,3,5(10)-triene-9,17-dione => H2O + FMN + 3,4-Dihydroxy-9,10-secoandrosta-1,3,5(10)-triene-9,17-dione
  3-hydroxy-9,10-secoandrosta-1,3,5(10)-triene-9,17-dione,FMNH2:oxygen oxidoreductase, rxn16660; EC 1.14.14.12
8. O2 + 3,4-Dihydroxy-9,10-secoandrosta-1,3,5(10)-triene-9,17-dione => H+ + 3-Hydroxy-5,9,17-trioxo-4,5:9,10-disecoandrosta-1(10),2-dien-4-oate
  3,4-Dihydroxy-9,10-secoandrosta-1,3,5(10)-triene-9,17-dione:oxygen 4,5-oxidoreductase (decyclizing), rxn03152; EC 1.13.11.25
9. H2O + 3-Hydroxy-5,9,17-trioxo-4,5:9,10-disecoandrosta-1(10),2-dien-4-oate => H+ + 3-[(3aS,4S,7aS)-7a-Methyl-1,5-dioxo-octahydro-1H-inden-4-yl]propanoate + (2Z,4Z)-2-Hydroxyhexa-2,4-dienoate
  4,5:9,10-diseco-3-hydroxy-5,9,17-trioxoandrosta-1(10),2-diene-4-oate hydrolase ( (2Z,4Z)-2-hydroxyhexa-2,4-dienoate-forming), rxn16721; EC 3.7.1.17; dG'0 -12.6 +/- 0.6 kcal/mol (eQuilibrator)
10. NAD + Testosterone <=> NADH + H+ + Androstenedione
  Testosterone:NAD+ 17-oxidoreductase, rxn01336; EC 1.1.1.239, 1.1.1.51, 1.1.1.63; dG'0 -0.4 +/- 1.7 kcal/mol (openTECR)
11. NADP + Testosterone <=> NADPH + H+ + Androstenedione
  Testosterone:NADP+ 17-oxidoreductase, rxn01338; EC 1.1.1.51, 1.1.1.64; dG'0 -0.4 +/- 1.5 kcal/mol (dGPredictor)
12. 5-Androstene-3,17-dione <=> Androstenedione
  5-androstene-3,17-dione delta5-delta4-isomerase, rxn16802; EC 5.3.3.1; dG'0 0.0 +/- 0.0 kcal/mol (eQuilibrator)
13. NAD + Cholesterol <=> NADH + H+ + Cholestenone
  cholesterol:NAD+ 3-oxidoreductase, rxn16758; EC 1.1.1.145, 5.3.3.1; dG'0 2.2 +/- 0.4 kcal/mol (eQuilibrator)
14. NAD + Epiandrosterone <=> NADH + H+ + Androstanedione
  epiandrosterone:NAD+ oxidoreductase, rxn16803; EC 1.1.1.51; dG'0 2.2 +/- 0.4 kcal/mol (eQuilibrator)
15. Androstanedione + A <=> Androstenedione + AH2
  3-Oxo-5alpha-steroid:(acceptor) delta4-oxidoreductase, rxn06053; EC 1.3.99.5
16. NAD + DHA <=> NADH + H+ + 5-Androstene-3,17-dione
  dehydroepiandrosterone:NAD+ oxidoreductase, rxn16804; EC 1.1.1.145, 1.1.1.51; dG'0 2.0 +/- 0.3 kcal/mol (eQuilibrator)